Pathway: NAD(+) biosynthesis
Organism: Streptococcus pneumoniae (strain Taiwan19F-14)

Class: Cofactor biosynthesis

Sub-pathway: NAD(+) from deamido-NAD(+) (ammonia route)
Step 1 of 1: NH(3)-dependent NAD(+) synthetase, gene nadE (SPT_0854), UniProt C1CQT7, EC 6.3.1.5
  deamido-NAD(+) + NH4(+) + ATP = AMP + diphosphate + NAD(+) + H(+) [RHEA:21188]
  Function: Catalyzes the ATP-dependent amidation of deamido-NAD to form NAD. Uses ammonia as a nitrogen source.
  Evidence for the pathway: by sequence model
